Tcp10a: innate immunity interactions
Curated in InnateDB. Organism: Mus musculus.

- Zfp322a interacts with Tcp10a (physical association; Tcp10a dna). chromatin immunoprecipitation array, embryonic stem cell line, PMID 24552459